Relations of Homo sapiens LAMP1 in Comparative Toxicogenomics Database, through Pathway Commons
Pathway Commons computed the links between genes from records about chemicals. Many just mean that two genes share a chemical or a treatment in the cited papers.

LAMP1 has its expression controlled by ATG5 [PMID 22982048]; NOG [PMID 27188386]; NUPR1 [PMID 31319114]; PINK1 [PMID 28366621]; TFEB [PMID 23000516, 29307831, 33462182, 35550146].
LAMP1 has its state changed by OGA.
LAMP1 is affected by 1,3-dichloropropan-2-ol [PMID 33581215]; 17beta-estradiol [PMID 19167446]; 2-methylcholine [PMID 21179406]; 3-chloropropane-1,2-diol [PMID 32702505, 34812491]; 3-methyladenine [PMID 31226464]; 4-hydroxynon-2-enal [PMID 35550146]; Arsenic Trioxide [PMID 29307831, 30237538, 33462182]; Bisphenol B [PMID 34186270]; CGP 52608 [PMID 28238834]; Copper [PMID 20931265]; Diallyl sulfide [PMID 37209385]; N-acetyl-L-cysteine [PMID 29307831, 31319114, 35550146]; Rosiglitazone [PMID 21376716]; Selenium [PMID 19244175]; Vitamin E [PMID 19244175]; Xanthatin [PMID 29074359]; Yessotoxin [PMID 30679557]; acrylamide [PMID 32763439]; all-trans-retinoic acid [PMID 23724009]; antimycin A [PMID 33512557]; arsenite(3-) [PMID 31781319]; azoxystrobin [PMID 33512557]; benzo[a]pyrene [PMID 27901495]; biotin [PMID 15219929]; bisphenol A [PMID 34186270, 37567409].
LAMP1 is affected by cadmium atom [PMID 31319114]; cannabidiol [PMID 34122009]; carbon disulfide [PMID 24887698]; chloropicrin [PMID 26352163]; cholesterol [PMID 28275691]; clozapine [PMID 34122009]; coumestrol [PMID 19167446]; deguelin [PMID 33512557]; dorsomorphin [PMID 27188386]; doxorubicin [PMID 29385562, 29803840, 31226464]; enzyme inhibitor [PMID 23301498]; ethanol [PMID 25460735, 34405320]; formaldehyde [PMID 23649840]; ginsenoside Rb1 [PMID 34812491]; imatinib methanesulfonate [PMID 35182693]; ivermectin [PMID 32959892]; lead diacetate [PMID 34842334]; methyl methanesulfonate [PMID 23649840]; paraquat [PMID 22982048]; phenylpropanolamine [PMID 27756839]; picoxystrobin [PMID 33512557]; pterostilbene [PMID 34405320]; pyrroloquinoline quinone [PMID 31226464]; rotenone [PMID 33512557]; silicon dioxide [PMID 23806026].
LAMP1 is affected by sodium arsenite [PMID 20816728]; sulindac sulfide [PMID 16184548]; sunitinib [PMID 31533062]; tebufenpyrad [PMID 33512557]; temozolomide [PMID 31758290]; thiosemicarbazone [PMID 20931265]; valproic acid [PMID 23179753, 25192806, 25979313, 26272509, 27188386, 28001369 and 1 more]; zoledronic acid [PMID 28871336].
LAMP1 is in a complex with RORA.